Organism: Streptococcus pyogenes str. Manfredo
Source: Abasy Atlas

Targets (13):
- SpyM50711, putative competence protein
- SpyM50712, putative competence protein
- SpyM50906, SMF family protein
- recA (SpyM51758), recombinase A
- cinA (SpyM51759), competence damage-inducible protein A
- SpyM50085, putative competence protein
- SpyM50084, putative competence protein
- SpyM50087, putative competence protein
- SpyM50086, putative competence protein
- SpyM50090, hypothetical protein
- SpyM50721, competence protein CoiA-like family protein
- SpyM50089, hypothetical protein
- SpyM50088, hypothetical protein

Regulon: SpyM51595 regulon
